iEC1372_W3110: Phenylacetyl-CoA pathway
Organism: Escherichia coli str. K-12 substr. W3110
1 reaction and 3 genes.
The model file names no subsystems; reactions are grouped by the subsystem or pathway that their identifiers have in BiGG, VMH, KEGG or MetaCyc, so a group may be only a fragment of its pathway.

1. 1,2-Dihydroxy-1,2-dihydrophenylacetyl-CoA Hydratase/Isomerase/Ketothiolase complex (DHPACCOAHIT)
   1,2-Dihydroxy-1,2-dihydrophenylacetyl-CoA + CoA + 2 H2O → (3S)-3-Hydroxyadipyl-CoA + Acetyl-CoA + Hydrogen + H+  (cytosol)
   Genes: Y7U_RS07295 and Y7U_RS07330 and Y7U_RS07345